Organism: Streptococcus pyogenes serotype M4 (strain MGAS10750)

Sub-pathway: (S)-dihydroorotate from bicarbonate
Step 2 of 3: Aspartate carbamoyltransferase catalytic subunit, gene pyrB (MGAS10750_Spy0730), UniProt Q1J794, EC 2.1.3.2
  carbamoyl phosphate + L-aspartate = N-carbamoyl-L-aspartate + phosphate + H(+) [RHEA:20013]
  Evidence for the pathway: by sequence model

Sub-pathway: UMP from orotate
Step 1 of 2: Orotate phosphoribosyltransferase, gene pyrE (MGAS10750_Spy0796), UniProt Q1J728, EC 2.4.2.10
  orotidine 5'-phosphate + diphosphate = orotate + 5-phospho-alpha-D-ribose 1-diphosphate [RHEA:10380]
  Cofactors: Mg(2+)
  Function: Catalyzes the transfer of a ribosyl phosphate group from 5-phosphoribose 1-diphosphate to orotate, leading to the formation of orotidine monophosphate (OMP).
  Evidence for the pathway: by sequence model
Step 2 of 2: Orotidine 5'-phosphate decarboxylase, gene pyrF (MGAS10750_Spy0795), UniProt Q1J729, EC 4.1.1.23
  orotidine 5'-phosphate + H(+) = UMP + CO2 [RHEA:11596]
  Evidence for the pathway: by sequence model

Pathway: UMP biosynthesis via de novo pathway (pyrimidine metabolism) in Streptococcus pyogenes serotype M4 (strain MGAS10750).
